Tetrahydrofolate biosynthesis in Chlamydia muridarum (strain MoPn / Nigg)

Class: Cofactor biosynthesis

Sub-pathway: 2-amino-4-hydroxy-6-hydroxymethyl-7,8-dihydropteridine diphosphate from 7,8-dihydroneopterin triphosphate
Step 3 of 4: Probable dihydroneopterin aldolase, gene folB (TC_0904), UniProt Q9PJC6, EC 4.1.2.25
  7,8-dihydroneopterin = 6-hydroxymethyl-7,8-dihydropterin + glycolaldehyde [RHEA:10540]
  Function: Catalyzes the conversion of 7,8-dihydroneopterin to 6-hydroxymethyl-7,8-dihydropterin.
Step 4 of 4: Folate synthesis bifunctional protein, gene folKP (TC_0903), UniProt P82602, EC 2.7.6.3, 2.5.1.15
  6-hydroxymethyl-7,8-dihydropterin + ATP = (7,8-dihydropterin-6-yl)methyl diphosphate + AMP + H(+) [RHEA:11412]
  (7,8-dihydropterin-6-yl)methyl diphosphate + 4-aminobenzoate = 7,8-dihydropteroate + diphosphate [RHEA:19949]
  Cofactors: Mg(2+)

Sub-pathway: 7,8-dihydrofolate from 2-amino-4-hydroxy-6-hydroxymethyl-7,8-dihydropteridine diphosphate and 4-aminobenzoate
Step 1 of 2: Folate synthesis bifunctional protein, gene folKP (TC_0903), UniProt P82602, EC 2.7.6.3, 2.5.1.15
  6-hydroxymethyl-7,8-dihydropterin + ATP = (7,8-dihydropterin-6-yl)methyl diphosphate + AMP + H(+) [RHEA:11412]
  (7,8-dihydropterin-6-yl)methyl diphosphate + 4-aminobenzoate = 7,8-dihydropteroate + diphosphate [RHEA:19949]
  Cofactors: Mg(2+)
